Left side:
- archaetidylserine [2,3-bis-O-(geranylgeranyl)-sn-glycero-3-phospho-L-serine(1−)]: CHEBI:71517; formula C46H77NO8P, charge -1; SMILES CC(C)=CCC/C(C)=C/CC/C(C)=C/CC/C(C)=C/COC[C@@H](COP(=O)([O-])OC[C@H]([NH3+])C(=O)[O-])OC/C=C(\C)CC/C=C(\C)CC/C=C(\C)CCC=C(C)C
- 8 x AH2 [hydrogen donor]: CHEBI:17499; formula H2R, charge 0; SMILES [H]*[H]
Right side:
- 2,3-bis-O-phytanyl-sn-glycero-3-phospho-L-serine [2,3-bis-O-phytanyl-sn-glycero-3-phospho-L-serine(1−)]: CHEBI:74853; formula C46H93NO8P, charge -1; SMILES CC(C)CCC[C@@H](C)CCC[C@@H](C)CCC[C@@H](C)CCOC[C@@H](COP(=O)([O-])OC[C@H]([NH3+])C(=O)[O-])OCC[C@H](C)CCC[C@H](C)CCC[C@H](C)CCCC(C)C
- 8 x A [hydrogen acceptor]: CHEBI:13193; formula R, charge 0; SMILES *
Reaction SMILES (left to right): CC(C)=CCC/C(C)=C/CC/C(C)=C/CC/C(C)=C/COC[C@@H](COP(=O)([O-])OC[C@H]([NH3+])C(=O)[O-])OC/C=C(\C)CC/C=C(\C)CC/C=C(\C)CCC=C(C)C.[H]*[H].[H]*[H].[H]*[H].[H]*[H].[H]*[H].[H]*[H].[H]*[H].[H]*[H]>>CC(C)CCC[C@@H](C)CCC[C@@H](C)CCC[C@@H](C)CCOC[C@@H](COP(=O)([O-])OC[C@H]([NH3+])C(=O)[O-])OCC[C@H](C)CCC[C@H](C)CCC[C@H](C)CCCC(C)C.*.*.*.*.*.*.*.*
Status: preliminary, chemically balanced.

Enzymes curated in Swiss-Prot (37 proteins, 32 organisms):
- Archaeoglobus fulgidus (strain ATCC 49558 / DSM 4304 / JCM 9628 / NBRC 100126 / VC-16): AF_0464, Digeranylgeranylglycerophospholipid reductase (O29786; physiological direction left-to-right; by sequence model)
- Haloferax volcanii (strain ATCC 29605 / DSM 3757 / JCM 8879 / NBRC 14742 / NCIMB 2012 / VKM B-1768 / DS2) (Halobacterium volcanii): HVO_1799, Digeranylgeranylglycerophospholipid reductase (D4GSC3; physiological direction left-to-right; curator inference)
- Methanobrevibacter smithii (strain ATCC 35061 / DSM 861 / OCM 144 / PS): Msm_1701, Digeranylgeranylglycerophospholipid reductase (A5UNX8; physiological direction left-to-right; by sequence model)
- Methanocaldococcus jannaschii (strain ATCC 43067 / DSM 2661 / JAL-1 / JCM 10045 / NBRC 100440) (Methanococcus jannaschii): MJ0532, Digeranylgeranylglycerophospholipid reductase (Q57952; physiological direction left-to-right; by sequence model)
- Methanocella arvoryzae (strain DSM 22066 / NBRC 105507 / MRE50): UNCMA_10520, Digeranylgeranylglycerophospholipid reductase (Q0W349; physiological direction left-to-right; by sequence model)
- Methanococcoides burtonii (strain DSM 6242 / NBRC 107633 / OCM 468 / ACE-M): Mbur_1308, Digeranylgeranylglycerophospholipid reductase 2 (Q12WF0; physiological direction left-to-right; by sequence model); Mbur_0369, Digeranylgeranylglycerophospholipid reductase 1 (Q12YW2; physiological direction left-to-right; by sequence model)
- Methanococcus aeolicus (strain ATCC BAA-1280 / DSM 17508 / OCM 812 / Nankai-3): Maeo_1307, Digeranylgeranylglycerophospholipid reductase (A6UWL1; physiological direction left-to-right; by sequence model)
- Methanococcus maripaludis (strain C5 / ATCC BAA-1333): MmarC5_1250, Digeranylgeranylglycerophospholipid reductase (A4FZB4; physiological direction left-to-right; by sequence model)
- Methanococcus maripaludis (strain C6 / ATCC BAA-1332): MmarC6_0522, Digeranylgeranylglycerophospholipid reductase (A9A6R1; physiological direction left-to-right; by sequence model)
- Methanococcus maripaludis (strain C7 / ATCC BAA-1331): MmarC7_1386, Digeranylgeranylglycerophospholipid reductase (A6VJ23; physiological direction left-to-right; by sequence model)
- Methanococcus maripaludis (strain DSM 14266 / JCM 13030 / NBRC 101832 / S2 / LL): MMP0388, Digeranylgeranylglycerophospholipid reductase (Q6M083; physiological direction left-to-right; by sequence model)
- Methanococcus vannielii (strain ATCC 35089 / DSM 1224 / JCM 13029 / OCM 148 / SB): Mevan_1375, Digeranylgeranylglycerophospholipid reductase (A6US00; physiological direction left-to-right; by sequence model)
- Methanocorpusculum labreanum (strain ATCC 43576 / DSM 4855 / Z): Mlab_0431, Digeranylgeranylglycerophospholipid reductase (A2SQK1; physiological direction left-to-right; by sequence model)
- Methanoculleus marisnigri (strain ATCC 35101 / DSM 1498 / JR1): Memar_0506, Digeranylgeranylglycerophospholipid reductase (A3CST9; physiological direction left-to-right; by sequence model)
- Methanopyrus kandleri (strain AV19 / DSM 6324 / JCM 9639 / NBRC 100938): MK1645, Digeranylgeranylglycerophospholipid reductase 2 (Q8TUV8; physiological direction left-to-right; by sequence model); MK1443, Digeranylgeranylglycerophospholipid reductase 1 (Q8TVE9; physiological direction left-to-right; by sequence model)
- Methanoregula boonei (strain DSM 21154 / JCM 14090 / 6A8): Mboo_1945, Digeranylgeranylglycerophospholipid reductase (A7I9P9; physiological direction left-to-right; by sequence model)
- Methanosarcina acetivorans (strain ATCC 35395 / DSM 2834 / JCM 12185 / C2A): MA_1484, Digeranylgeranylglycerophospholipid reductase (Q8TQQ6; physiological direction left-to-right; by sequence model)
- Methanosarcina barkeri (strain Fusaro / DSM 804): Mbar_A3422, Digeranylgeranylglycerophospholipid reductase (Q465Z7; physiological direction left-to-right; by sequence model)
- Methanosarcina mazei (strain ATCC BAA-159 / DSM 3647 / Goe1 / Go1 / JCM 11833 / OCM 88) (Methanosarcina frisia): MM_2499, Digeranylgeranylglycerophospholipid reductase (Q8PU50; physiological direction left-to-right; by sequence model)
- Methanosphaera stadtmanae (strain ATCC 43021 / DSM 3091 / JCM 11832 / MCB-3): Msp_1307, Digeranylgeranylglycerophospholipid reductase 3 (Q2NER9; physiological direction left-to-right; by sequence model); Msp_1062, Digeranylgeranylglycerophospholipid reductase 2 (Q2NFF7; physiological direction left-to-right; by sequence model); Msp_0874, Digeranylgeranylglycerophospholipid reductase 1 (Q2NFZ1; physiological direction left-to-right; by sequence model)
- Methanosphaerula palustris (strain ATCC BAA-1556 / DSM 19958 / E1-9c): Mpal_0962, Digeranylgeranylglycerophospholipid reductase (B8GGQ9; physiological direction left-to-right; by sequence model)
- Methanospirillum hungatei JF-1 (strain ATCC 27890 / DSM 864 / NBRC 100397 / JF-1): Mhun_1123, Digeranylgeranylglycerophospholipid reductase (Q2FUA4; physiological direction left-to-right; by sequence model)
- Methanothermobacter thermautotrophicus (strain ATCC 29096 / DSM 1053 / JCM 10044 / NBRC 100330 / Delta H) (Methanobacterium thermoautotrophicum): MTH_277, Digeranylgeranylglycerophospholipid reductase 1 (O26377; physiological direction left-to-right; by sequence model); MTH_1718, Digeranylgeranylglycerophospholipid reductase 2 (O27753; physiological direction left-to-right; by sequence model)
- Methanothrix thermoacetophila (strain DSM 6194 / JCM 14653 / NBRC 101360 / PT) (Methanosaeta thermophila): Mthe_0044, Digeranylgeranylglycerophospholipid reductase (A0B573; physiological direction left-to-right; by sequence model)
- Picrophilus torridus (strain ATCC 700027 / DSM 9790 / JCM 10055 / NBRC 100828 / KAW 2/3): PTO0896, Digeranylgeranylglycerophospholipid reductase (Q6L0M1; physiological direction left-to-right; by sequence model)
- Pyrococcus abyssi (strain GE5 / Orsay): PYRAB01640, Digeranylgeranylglycerophospholipid reductase (Q9V2B0; physiological direction left-to-right; by sequence model)
- Pyrococcus furiosus (strain ATCC 43587 / DSM 3638 / JCM 8422 / Vc1): PF0097, Digeranylgeranylglycerophospholipid reductase (Q8U4J0; physiological direction left-to-right; by sequence model)
- Pyrococcus horikoshii (strain ATCC 700860 / DSM 12428 / JCM 9974 / NBRC 100139 / OT-3): PH0181, Digeranylgeranylglycerophospholipid reductase (O57920; physiological direction left-to-right; by sequence model)
- Thermococcus gammatolerans (strain DSM 15229 / JCM 11827 / EJ3): TGAM_1305, Digeranylgeranylglycerophospholipid reductase (C5A6E5; physiological direction left-to-right; by sequence model)
- Thermococcus kodakarensis (strain ATCC BAA-918 / JCM 12380 / KOD1) (Pyrococcus kodakaraensis (strain KOD1)): TK1088, Digeranylgeranylglycerophospholipid reductase (Q5JE27; physiological direction left-to-right; by sequence model)
- Thermoplasma acidophilum (strain ATCC 25905 / DSM 1728 / JCM 9062 / NBRC 15155 / AMRC-C165): Ta0516, Digeranylgeranylglycerophospholipid reductase (Q9HKS9; physiological direction left-to-right; curator inference)
- Thermoplasma volcanium (strain ATCC 51530 / DSM 4299 / JCM 9571 / NBRC 15438 / GSS1): TV1023, Digeranylgeranylglycerophospholipid reductase (Q979Y7; physiological direction left-to-right; by sequence model)

Literature: PMID:20869368

These participants make up RHEA:84215: archaetidylserine + 8 AH2 = 2,3-bis-O-phytanyl-sn-glycero-3-phospho-L-serine + 8 A
Comment: The starting substrate must undergo hydrogenation 8 times where, at each ensuing stage, the substrate is different (with addition of two hydrogens) from the previous cycle (substrate recycling). It remains to be addressed whether the double bonds are hydrogenated randomly or in a certain order (PMID:20869368). Here we represent the global reaction, no particular order is specified.
Specific form of: a 2,3-bis-O-phytanyl-sn-glycerol 1-phospholipid + 8 A = a 2,3-bis-O-(geranylgeranyl)-sn-glycerol 1-phospholipid + 8 AH2 (RHEA:64376)
